Reaction: 3-hydroxy-(7Z,10Z)-hexadecadienoyl-CoA (MNXM1091795) + NAD(+) (MNXM8) = 3-oxo-(7Z,10Z)-hexadecadienoyl-CoA (MNXM1091884) + NADH (MNXM10)
Not balanced or not checked.
Compounds:
- 3-hydroxy-(7Z,10Z)-hexadecadienoyl-CoA (MNXM1091795; biggM:3hhd710coa)
- NAD(+) (MNXM8; chebi:57540), C21H26N7O14P2, charge -1, SMILES NC(=O)C1=CC=C[N+]([C@@H]2O[C@H](COP(=O)([O-])OP(=O)([O-])OC[C@H]3O[C@@H](N4C=NC5=C4N=CN=C5N)[C@H](O)[C@@H]3O)[C@@H](O)[C@H]2O)=C1
- 3-oxo-(7Z,10Z)-hexadecadienoyl-CoA (MNXM1091884; biggM:3ohd710coa)
- NADH (MNXM10; chebi:57945), C21H27N7O14P2, charge -2, SMILES NC(=O)C1=CN([C@@H]2O[C@H](COP(=O)([O-])OP(=O)([O-])OC[C@H]3O[C@@H](N4C=NC5=C4N=CN=C5N)[C@H](O)[C@@H]3O)[C@@H](O)[C@H]2O)C=CC1

The same reaction in each source database:
- BiGG: H+ + Nicotinamide adenine dinucleotide - reduced + 3-oxo-(7Z,10Z)-hexadecadienoyl-CoA = Nicotinamide adenine dinucleotide + 3-hydroxy-(7Z,10Z)-hexadecadienoyl-CoA

Names: 3 hydroxyacyl CoA dehydrogenase 3 oxo 7Z 10Z hexadec dienyl CoA; 3-hydroxacyl-CoA dehydrogenase (16:2 3-hydroxy-(7Z,10Z))

Source identifiers: BiGG HACD30i, BiGG HADH162_3H7Z10Z_m, BiGG HADH162_3H7Z10Z_x
MetaNetX MNXR158024
